lanosterol + an acyl-CoA = lanosteryl ester + CoA
Rhea reaction RHEA:33479

Left side:
- lanosterol: CHEBI:16521; formula C30H50O, charge 0; SMILES CC(C)=CCC[C@@H](C)[C@H]1CC[C@@]2(C)C3=C(CC[C@]12C)[C@@]1(C)CC[C@H](O)C(C)(C)[C@@H]1CC3
- an acyl-CoA [acyl-CoA(4−)]: CHEBI:58342; formula C22H31N7O17P3SR, charge -4; SMILES [1*]C(=O)SCCNC(=O)CCNC(=O)[C@H](O)C(C)(C)COP(=O)([O-])OP(=O)([O-])OC[C@H]1O[C@@H](n2cnc3c(N)ncnc32)[C@H](O)[C@@H]1OP(=O)([O-])[O-]
Right side:
- lanosteryl ester: CHEBI:52394; formula C31H49O2R, charge 0; SMILES [1*]C(=O)O[C@H]1CC[C@]2(C)C3=C(CC[C@H]2C1(C)C)[C@]1(C)CC[C@H]([C@H](C)CCC=C(C)C)[C@@]1(C)CC3
- CoA [coenzyme A(4−)]: CHEBI:57287; formula C21H32N7O16P3S, charge -4; SMILES CC(C)(COP(=O)([O-])OP(=O)([O-])OC[C@H]1O[C@@H](n2cnc3c(N)ncnc32)[C@H](O)[C@@H]1OP(=O)([O-])[O-])[C@@H](O)C(=O)NCCC(=O)NCCS
Reaction SMILES (left to right): [H][C@@]12CCC3=C(CC[C@@]4(C)[C@@]3(C)CC[C@]4([H])[C@H](C)CCC=C(C)C)[C@@]1(C)CC[C@H](O)C2(C)C.[1*]C(=O)SCCNC(=O)CCNC(=O)[C@H](O)C(C)(C)COP(=O)([O-])OP(=O)([O-])OC[C@H]1O[C@@H](N2C=NC3=C2N=CN=C3N)[C@H](O)[C@@H]1OP(=O)([O-])[O-]>>[1*]C(=O)O[C@H]1CC[C@]2(C)C3=C(CC[C@@]2([H])C1(C)C)[C@]1(C)CC[C@]([H])([C@H](C)CCC=C(C)C)[C@@]1(C)CC3.CC(C)(COP(=O)([O-])OP(=O)([O-])OC[C@H]1O[C@@H](N2C=NC3=C2N=CN=C3N)[C@H](O)[C@@H]1OP(=O)([O-])[O-])[C@@H](O)C(=O)NCCC(=O)NCCS
Status: approved, chemically balanced.

Enzymes curated in Swiss-Prot (1 proteins, 1 organisms):
- Saccharomyces cerevisiae (strain ATCC 204508 / S288c) (Baker's yeast): ARE1, Sterol O-acyltransferase 1 (P25628; physiological direction left-to-right; experimental; PMID:10672016)

Literature: PMID:10672016
